Organism: Mycolicibacterium gilvum (strain PYR-GCK) (Mycobacterium gilvum (strain PYR-GCK))

Sub-pathway: acetyl-CoA from acetate
Step 1 of 2: Acetate kinase, gene ackA (Mflv_0204), UniProt A4T166, EC 2.7.2.1
  acetate + ATP = acetyl phosphate + ADP [RHEA:11352]
  Cofactors: Mg(2+), Mn(2+)
  Location: Cytoplasm
  Evidence for the pathway: by sequence model

Pathway: acetyl-CoA biosynthesis (metabolic intermediate biosynthesis) in Mycolicibacterium gilvum (strain PYR-GCK) (Mycobacterium gilvum (strain PYR-GCK)).
